Organism: Homo sapiens

Receptors in cell-cell communication lists:
- JAM2 (Junctional adhesion molecule B): listed by Baccin 2019 (via LIANA), CellCall (via LIANA), CellChatDB (via LIANA), ConnectomeDB2025, NicheNet v1, NicheNet v2, connectomeDB2020; plasma membrane ligand; PMID 24357068
- F11R (Junctional adhesion molecule A): listed by CellCall (via LIANA), CellChatDB (via LIANA), CellChatDB v2, Cellinker (via LIANA), NicheNet v2, OmniPath ligrecextra; JAM signalling; cell-cell contact; KEGG: hsa04514; PMID 15065765
- ITGB2 (Integrin beta-2): listed by CellTalkDB, ConnectomeDB2025, LRdb, NicheNet v1, NicheNet v2, OmniPath ligrecextra; PMID 15194813, 12208882, 15485832, 16093349
- [this ligand] (Junctional adhesion molecule C): listed by CellChatDB v2, CellPhoneDB v5, ConnectomeDB2025, ICELLNET v2, NicheNet v1, NicheNet v2; JAM signalling; cell-cell contact; KEGG: hsa04514; Adhesion by JAM; adhesion-adhesion; Cell adhesion; PMID 16118203
- ITGB1 (Integrin beta-1): listed by CellTalkDB, LIANA consensus, LRdb, NicheNet v2, OmniPath ligrecextra; PMID 32196115
- ITGAM (Integrin alpha-M): listed by Cellinker (via LIANA), ConnectomeDB2025, NicheNet v1, NicheNet v2; PMID 12208882, 16093349
- ITGAM+ITGB2: listed by CellChatDB (via LIANA), CellChatDB v2, CellPhoneDB (via LIANA), LIANA consensus; JAM signalling; cell-cell contact; KEGG: hsa04514; PMID 16118203
- ITGB2+ITGAM: listed by CellPhoneDB v5, ICELLNET v2; Adhesion by JAM; adhesion-adhesion; Cell adhesion; PMID 16118203, 16093349
- F2RL2 (Proteinase-activated receptor 3): listed by NicheNet v1; predicted
- ITGAX (Integrin alpha-X): listed by NicheNet v1; predicted

Ligand: JAM3
Protein name: Junctional adhesion molecule C